MNXR114768: dTDP-4-oxo-alpha-D-xylose hydro-lyase (dTDP-4-oxo-2-deoxy-alpha-D-pentos-2-ene-forming)

Reaction: dTDP-4-oxo-alpha-D-xylose (MNXM163798) = dTDP-4-oxo-2-deoxy-alpha-D-pentos-2-ene (MNXM164748) + H2O (WATER)
Mass and charge balanced.
Compounds:
- dTDP-4-oxo-alpha-D-xylose (MNXM163798; keggC:C21351), C15H22N2O15P2, charge 0, SMILES CC1=CN([C@H]2C[C@H](O)[C@@H](COP(=O)(O)OP(=O)(O)O[C@H]3OCC(=O)[C@H](O)[C@H]3O)O2)C(=O)NC1=O
- dTDP-4-oxo-2-deoxy-alpha-D-pentos-2-ene (MNXM164748; chebi:190247), C15H20N2O14P2, charge 0, SMILES CC1=CN([C@H]2C[C@H](O)[C@@H](COP(=O)(O)OP(=O)(O)O[C@@H]3C=C(O)C(=O)CO3)O2)C(=O)NC1=O
- H2O (WATER; mnx:WATER), H2O, charge 0, SMILES [H]O[H]
EC numbers: 4.2.1.-

The same reaction in each source database:
- KEGG R11473 (dTDP-4-oxo-alpha-D-xylose hydro-lyase (dTDP-4-oxo-2-deoxy-alpha-D-pentos-2-ene-forming)): dTDP-4-oxo-alpha-D-xylose <=> dTDP-4-oxo-2-deoxy-alpha-D-pentos-2-ene + H2O
